Biotin biosynthesis in Salmonella newport (strain SL254)

Class: Cofactor biosynthesis

Member: 8-amino-7-oxononanoate synthase, gene bioF (SNSL254_A0859), UniProt B4SZJ8, EC 2.3.1.47
  6-carboxyhexanoyl-[ACP] + L-alanine + H(+) = (8S)-8-amino-7-oxononanoate + holo-[ACP] + CO2 [RHEA:42288]
  Cofactors: pyridoxal 5'-phosphate
  Function: Catalyzes the decarboxylative condensation of pimeloyl-[acyl-carrier protein] and L-alanine to produce 8-amino-7-oxononanoate (AON), [acyl-carrier protein], and carbon dioxide.
  Evidence for the pathway: by sequence model
Member: Pimeloyl-[acyl-carrier protein] methyl ester esterase, gene bioH (SNSL254_A3783), UniProt B4SVL3, EC 3.1.1.85
  6-carboxyhexanoyl-[ACP] methyl ester + H2O = 6-carboxyhexanoyl-[ACP] + methanol + H(+) [RHEA:42700]
  Location: Cytoplasm
  Evidence for the pathway: by sequence model

Sub-pathway: biotin from 7,8-diaminononanoate
Step 2 of 2: Biotin synthase, gene bioB (SNSL254_A0858), UniProt B4SZJ7, EC 2.8.1.6
  (4R,5S)-dethiobiotin + (sulfur carrier)-SH + 2 reduced [2Fe-2S]-[ferredoxin] + 2 S-adenosyl-L-methionine = (sulfur carrier)-H + biotin + 2 5'-deoxyadenosine + 2 L-methionine + 2 oxidized [2Fe-2S]-[ferredoxin] [RHEA:22060]
  Cofactors: [4Fe-4S] cluster, [2Fe-2S] cluster
  Evidence for the pathway: by sequence model
